# Aflatoxin B1 diol <=> Aflatoxin B1 dialdehyde
KEGG reaction R09411

## Equation
Aflatoxin B1 diol <=> Aflatoxin B1 dialdehyde

## Compounds
  Aflatoxin B1 diol (C19588, C17H14O8)
  Aflatoxin B1 dialdehyde (C19589, C17H14O8)

## Substrate-product pairs
  Aflatoxin B1 diol / Aflatoxin B1 dialdehyde (RC02529)

## Pathways
  Metabolism of xenobiotics by cytochrome P450 (map00980)
